# cell adhesion
Organism: Homo sapiens
Source: OmniPath, functional category of intercellular communication

Members (1122):
ACE2, ACKR1, ACKR3, ACP4, ACVR2A, ACVR2B, ACVRL1, ADAM10, ADAM12, ADAM15, ADAM17, ADAM2, ADAM20, ADAM21, ADAM23, ADAM28, ADAM9, ADGRA2, ADGRA3, ADGRB1, ADGRE1, ADGRE2, ADGRE5, ADGRF5, ADGRG1, ADGRL1, ADGRL2, ADORA1, ADORA2A, ADORA2B, ADRA1A, ADRA1B, ADRB2, AFDN, AGER, AGTR1, AGTR2, ALCAM, AMFR, AMIGO1, AMIGO2, AMIGO3, ANOS1, ANTXR1, ANXA1, ANXA2, APC, APCDD1, APLNR, APLP1
APLP2, APOA1, APP, AQP1, AR, ARMH4, ARRB2, ASTN1, ASTN2, ATP1B1, ATP2A2, ATXN10, AVPR2, AXL, B9D1, BCAM, BICD1, BMPR1A, BMPR1B, BOC, BSG, BST2, BTK, BTLA, BTN2A1, BTN2A2, BTN3A1, BTN3A2, BTN3A3, BTNL8, BTNL9, C1QTNF1, C1QTNF5, CA12, CA2, CADM1, CADM2, CADM3, CADM4, CALM1, CALM2, CALM3, CARD11, CASP8, CASR, CAV1, CBL, CC2D2A, CCKBR, CCR1
CCR2, CCR4, CCR5, CCR7, CD14, CD151, CD160, CD177, CD19, CD1B, CD1D, CD2, CD200, CD200R1, CD209, CD22, CD226, CD24, CD244, CD27, CD274, CD276, CD28, CD300A, CD300C, CD300E, CD300LB, CD300LF, CD300LG, CD320, CD33, CD34, CD36, CD37, CD38, CD3D, CD4, CD44, CD46, CD47, CD48, CD5, CD52, CD53, CD55, CD58, CD6, CD63, CD69, CD7
CD70, CD72, CD74, CD79A, CD79B, CD80, CD81, CD82, CD84, CD86, CD8A, CD9, CD93, CD96, CD99, CDC37, CDCP1, CDH1, CDH10, CDH11, CDH12, CDH13, CDH15, CDH16, CDH17, CDH18, CDH19, CDH2, CDH20, CDH22, CDH23, CDH24, CDH26, CDH3, CDH4, CDH5, CDH6, CDH7, CDH8, CDH9, CDHR1, CDHR2, CDHR3, CDHR4, CDHR5, CDON, CEACAM1, CEACAM20, CEACAM21, CEACAM3
CEACAM4, CEACAM5, CEACAM6, CEACAM7, CEACAM8, CELSR1, CELSR2, CELSR3, CEP290, CERCAM, CERS6, CFTR, CHAD, CHL1, CISH, CLDN1, CLDN11, CLDN12, CLDN14, CLDN16, CLDN19, CLDN2, CLDN3, CLDN4, CLDN5, CLDN6, CLDN7, CLDN8, CLDN9, CLEC12B, CLEC14A, CLEC2A, CLEC2B, CLEC2D, CLEC2L, CLEC4A, CLMP, CLRN1, CLRN2, CLRN3, CLSTN1, CLSTN2, CLSTN3, CLU, CNGA2, CNGA4, CNGB1, CNTFR, CNTN1, CNTN2
CNTN3, CNTN4, CNTN5, CNTN6, CNTNAP1, CNTNAP2, CNTNAP3, CNTNAP3B, CNTNAP4, CNTNAP5, CORIN, CPAMD8, CPNE3, CR1, CR2, CRKL, CRTAM, CSF1R, CSF2RB, CSF3R, CSPG4, CTLA4, CTNNA1, CTNNA2, CTNNA3, CTNNAL1, CTNNB1, CTNND1, CTNND2, CTTN, CUBN, CXADR, CXCR1, CXCR2, CXCR4, DAB1, DAG1, DCBLD2, DCC, DCHS1, DCHS2, DCLK3, DCN, DDR1, DDR2, DLK1, DLK2, DLL1, DLL3, DLL4
DNAJA3, DPP4, DRD2, DRD3, DSC1, DSC2, DSC3, DSCAM, DSCAML1, DSG1, DSG2, DSG3, DSG4, DYM, DYSF, EDA, EDA2R, EDAR, EDIL3, EDNRA, EDNRB, EFNA1, EFNA2, EFNA3, EFNA4, EFNA5, EFNB1, EFNB2, EFNB3, EGFR, ELFN1, EMC1, ENG, ENTPD1, EPCAM, EPGN, EPHA1, EPHA10, EPHA2, EPHA3, EPHA4, EPHA5, EPHA6, EPHA7, EPHA8, EPHB1, EPHB2, EPHB3, EPHB4, EPHB6
EPN1, EPOR, ERBB2, ERBB3, ERBB4, ESAM, ESR1, EVC2, EZR, F11R, F2R, F2RL1, F3, FA2H, FADD, FAM187A, FAM187B, FAM200A, FAP, FAS, FASLG, FAT1, FAT2, FAT3, FAT4, FCAMR, FCAR, FCER1A, FCGR1A, FCGR2A, FCGR2B, FCGR3B, FCGRT, FCRL1, FCRL4, FCRL6, FEZ1, FGFR1, FGFR2, FGFR3, FGFR4, FGFRL1, FLNA, FLRT1, FLRT2, FLRT3, FLT1, FLT4, FPR1, FPR2
FPR3, FYN, FZD6, FZD7, GABBR1, GABRB2, GAS1, GAS6, GCGR, GDNF, GFAP, GFRA1, GFRA2, GFRA3, GFRA4, GGT1, GGT2P, GHR, GJA4, GLG1, GNA11, GNA13, GNA15, GNAI1, GNAI2, GNAI3, GNAS, GNB1, GNB3, GP1BA, GP1BB, GP5, GP6, GP9, GPA33, GPC1, GPC4, GPC5, GPC6, GPHA2, GPI, GPIHBP1, GPR26, GPR37, GRB7, GRK2, GRK5, GRM1, GRM2, GRM4
GRM5, GRM7, GRM8, GUCY2D, HAS2, HAVCR1, HBEGF, HCST, HEPACAM, HHIP, HHLA2, HIDE1, HJV, HLA-A, HLA-B, HLA-C, HLA-DRA, HLA-DRB1, HLA-E, HLA-F, HLA-G, HMMR, HNRNPK, HSP90AA1, HSP90AB1, HTR1A, HTR1B, HTR1D, HTR2A, HTR4, HTR6, HYCC2, ICAM1, ICAM2, ICAM3, ICAM4, ICAM5, ICOS, ICOSLG, IFITM1, IFNAR1, IFNAR2, IFNGR1, IFNGR2, IGDCC3, IGDCC4, IGF1R, IGF2R, IGFLR1, IGKV1-16
IGSF11, IGSF21, IGSF3, IGSF5, IGSF8, IGSF9, IGSF9B, IL10RA, IL10RB, IL12RB1, IL17RA, IL17RC, IL18R1, IL1R1, IL1R2, IL1RAP, IL1RAPL1, IL1RAPL2, IL1RL1, IL20RA, IL23R, IL2RA, IL2RB, IL2RG, IL4R, IL6R, IL6ST, IL7R, IL9R, ILDR1, ILDR2, INSR, IRS4, ISLR2, ITGA1, ITGA2, ITGA2B, ITGA3, ITGA4, ITGA5, ITGA6, ITGA7, ITGA9, ITGAD, ITGAE, ITGAL, ITGAM, ITGAV, ITGAX, ITGB1
ITGB2, ITGB3, ITGB3BP, ITGB4, ITGB5, ITGB7, ITLN1, ITM2B, IYD, IZUMO1, IZUMO1R, JAG1, JAG2, JAK1, JAK2, JAM2, JAM3, JAML, KCNA1, KCNA2, KCNAB1, KDR, KIAA0319L, KIR2DL1, KIR2DL2, KIR2DL3, KIR2DL4, KIR2DL5A, KIR2DL5B, KIR2DS1, KIR2DS2, KIR2DS3, KIR2DS4, KIR2DS5, KIR3DL1, KIR3DL2, KIRREL1, KIRREL2, KIRREL3, KIT, KL, KLRB1, KLRC1, KLRD1, KLRF1, KLRF2, KLRG1, KLRK1, KREMEN1, KREMEN2
L1CAM, LAIR1, LAYN, LCK, LCTL, LDLR, LEPR, LGALS3BP, LHCGR, LIFR, LILRA1, LILRA2, LILRA3, LILRA4, LILRA5, LILRA6, LILRB1, LILRB2, LILRB3, LILRB4, LILRB5, LIN7B, LINGO1, LIPH, LNX1, LPAR1, LPAR2, LPAR3, LPAR4, LPL, LRFN1, LRFN2, LRFN3, LRFN4, LRFN5, LRIG1, LRIT1, LRIT2, LRP1, LRP12, LRP2, LRP3, LRP4, LRP6, LRP8, LRPAP1, LRRC4, LRRC4B, LRRC4C, LRRC52
LRRN1, LRRN2, LRRN3, LRRN4, LRRN4CL, LRRTM2, LRRTM3, LRRTM4, LRTM2, LSAMP, LSR, LTB, LTBR, LVRN, LY6G6F, LY9, LYN, LYPD6, MADCAM1, MAEA, MAG, MAGI1, MBP, MCAM, MDGA1, MEGF10, MEGF11, MERTK, MET, MFAP3L, MFRP, MGLL, MIA3, MICA, MICB, MILR1, MKS1, MMP14, MMP15, MMP16, MOG, MPDZ, MPIG6B, MPL, MPZ, MPZL1, MPZL2, MPZL3, MRC1, MS4A1
MSN, MST1R, MTNR1A, MTNR1B, MUC1, MUC15, MUC20, MUSK, MXRA8, MYO1D, NAALAD2, NAALADL1, NCAM1, NCAM2, NCOR1, NCR1, NCR2, NCR3, NCR3LG1, NCSTN, NECTIN1, NECTIN2, NECTIN3, NECTIN4, NEGR1, NEO1, NETO2, NFASC, NGFR, NINJ1, NINJ2, NLGN1, NLGN2, NLGN3, NLGN4X, NLGN4Y, NOTCH1, NOTCH2, NOTCH3, NOTCH4, NPHS1, NPR2, NPTN, NRCAM, NRG1, NRP1, NRP2, NRXN1, NRXN2, NRXN3
NT5E, NTM, NTNG1, NTNG2, NTRK1, NTRK3, OCLN, OMG, OPCML, OPRD1, OPRL1, OPRM1, OSCAR, OSMR, P2RY12, PA2G4, PARD3, PARD6A, PATJ, PCDH1, PCDH10, PCDH11X, PCDH11Y, PCDH12, PCDH15, PCDH17, PCDH18, PCDH19, PCDH20, PCDH7, PCDH8, PCDH9, PCDHA1, PCDHA10, PCDHA11, PCDHA12, PCDHA13, PCDHA2, PCDHA3, PCDHA4, PCDHA5, PCDHA6, PCDHA7, PCDHA8, PCDHA9, PCDHAC1, PCDHAC2, PCDHB1, PCDHB10, PCDHB11
PCDHB12, PCDHB13, PCDHB14, PCDHB15, PCDHB16, PCDHB18P, PCDHB2, PCDHB3, PCDHB4, PCDHB5, PCDHB6, PCDHB7, PCDHB8, PCDHB9, PCDHGA1, PCDHGA10, PCDHGA11, PCDHGA12, PCDHGA2, PCDHGA3, PCDHGA4, PCDHGA5, PCDHGA6, PCDHGA7, PCDHGA8, PCDHGA9, PCDHGB1, PCDHGB2, PCDHGB3, PCDHGB4, PCDHGB5, PCDHGB6, PCDHGB7, PCDHGC3, PCDHGC4, PCDHGC5, PCSK4, PDCD1, PDCD1LG2, PDGFRA, PDGFRB, PEAR1, PECAM1, PEPD, PGF, PIGR, PIK3CA, PIK3R1, PILRA, PILRB
PLAUR, PLB1, PLGRKT, PLVAP, PLXDC1, PLXNA1, PLXNA2, PLXNA3, PLXNA4, PLXNB1, PLXNB2, PLXNB3, PLXNC1, PLXND1, PODXL, PODXL2, PON2, POSTN, PPP2R2B, PRKCZ, PRLR, PRND, PRNP, PROCR, PRPH2, PRRG4, PRSS55, PRTG, PTAFR, PTCH1, PTCH2, PTGDR, PTGFRN, PTGIR, PTK2, PTK7, PTPN13, PTPRB, PTPRC, PTPRD, PTPRF, PTPRG, PTPRH, PTPRJ, PTPRK, PTPRM, PTPRO, PTPRQ, PTPRS, PTPRT
PTPRU, PTPRZ1, PVR, RAET1E, RAET1G, RAET1L, RAMP1, RAMP2, RAMP3, RECK, RET, RGMB, RGS19, RHAG, RHBDL2, ROBO1, ROBO2, ROBO3, ROBO4, ROR2, RPH3A, RPSA, RTN4, RTN4R, RTN4RL1, S1PR1, S1PR3, SARAF, SCN1B, SCN2B, SCTR, SDC1, SDC2, SDC3, SDC4, SDK1, SDK2, SELE, SELL, SELP, SELPLG, SEMA4A, SEMA4B, SEMA4C, SEMA4D, SEMA4F, SEMA4G, SEMA5A, SEMA5B, SEMA6A
SEMA6B, SEMA6C, SEMA6D, SEMA7A, SFRP1, SFTPA1, SFTPA2, SGCG, SH2B3, SHANK2, SHH, SHISA4, SIGLEC1, SIGLEC10, SIGLEC12, SIGLEC14, SIGLEC15, SIGLEC5, SIGLEC6, SIGLEC7, SIGLEC8, SIGLEC9, SIGLECL1, SIRPA, SIRPB1, SIRPG, SLAMF1, SLAMF6, SLAMF7, SLAMF9, SLC3A2, SLC52A2, SLITRK2, SLITRK3, SLITRK4, SLITRK6, SMAP1, SMO, SORL1, SORT1, SPACA6, SPAM1, SPN, SRC, SRGN, SSPN, ST14, ST6GAL1, STAB1, STUB1
SV2B, SYK, SYT1, SYTL3, TARM1, TBXA2R, TCTN1, TCTN2, TCTN3, TECTB, TEK, TEX101, TF, TFR2, TFRC, TGFBR1, TGFBR2, TGOLN2, THSD7A, THY1, TIE1, TIGIT, TIMD4, TJP1, TJP2, TJP3, TLR2, TLR4, TLR6, TMEM123, TMEM132A, TMEM161A, TMEM167A, TMEM216, TMEM259, TMEM53, TMEM59L, TMEM67, TMEM81, TMEM95, TMIGD2, TMIGD3, TNFRSF10A, TNFRSF10B, TNFRSF10C, TNFRSF11A, TNFRSF11B, TNFRSF12A, TNFRSF13B, TNFRSF13C
TNFRSF14, TNFRSF17, TNFRSF18, TNFRSF1A, TNFRSF1B, TNFRSF21, TNFRSF25, TNFRSF4, TNFRSF6B, TNFRSF8, TNFSF11, TNFSF12, TNFSF13, TNFSF13B, TNFSF14, TNFSF15, TNFSF18, TNFSF4, TNFSF8, TPO, TPSG1, TRAF2, TREM1, TREM2, TREML1, TREML2, TRHDE, TRIP6, TRO, TRPV5, TSHR, TSPAN1, TSPAN10, TSPAN13, TSPAN14, TSPAN15, TSPAN17, TSPAN3, TSPAN33, TSPAN5, TTYH1, TYRO3, TYROBP, ULBP1, ULBP2, ULBP3, UNC5A, UNC5B, UNC5C, UNC5D
VAPA, VASP, VCAM1, VIPR1, VLDLR, VSIG1, VSIG10, VSIG10L, VSIG2, VSIG4, VSIG8, VSIR, VSTM2B, VSTM2L, VSTM4, VTCN1, WBP1, WLS, YIF1A, YIF1B, YWHAQ, ZYX